Ligand: teprotumumab
Type: antibody, approved drug

Targets:
Insulin-like growth factor I receptor [IGF1R] (antibody, antagonist, selective; pKd 12.2; human)
Insulin-like growth factor I receptor [IGF1R] (antibody, antagonist, selective; pKd 9.2; human)